# peptidase Do
EC 3.4.21.107
Class: Hydrolases > Acting on peptide bonds (peptidases) > Serine endopeptidases
Also called: DegP; DegP protease; HtrA; high temperature requirement protease A; HrtA heat shock protein; protease Do; Do protease

Reaction
* Acts on substrates that are at least partially unfolded. The cleavage site P1 residue is normally between a pair of hydrophobic residues, such as Val!Val

Comment
* This serine endopeptidase is essential for the clearance of denatured or aggregated proteins from the inner-membrane and periplasmic space in Escherichia coli. Natural substrates of the enzyme include colicin A lysis protein, pilin subunits and MalS from E. coli [3]. The enzyme has weak peptidase activity with casein and other non-native substrates [3]. The peptidase acts as a chaperone at low temperatures but switches to a peptidase (heat shock protein) at higher temperatures [1,6]. Molecular chaperones and peptidases control the folded state of proteins by recognizing hydrophobic stretches of polypeptide that become exposed by misfolding or unfolding. They then bind these hydrophobic substrates to prevent aggregation or assist in protein refolding. If attempts at refolding fail, then irreversibly damaged proteins are degraded by peptidases such as this enzyme [6]. Belongs in peptidase family S1C.

Orthologs
* serine protease Do (degP, htrA, K04771): E. coli degP

History
* EC 3.4.21.107 created 2006

References
* Lipinska B et al. The HtrA (DegP) protein, essential for Escherichia coli survival at high temperatures, is an endopeptidase. J Bacteriol 172:1791-7 (1990) PMID:2180903
* Seol JH et al. Protease Do is essential for survival of Escherichia coli at high temperatures: its identity with the htrA gene product. Biochem Biophys Res Commun 176:730-6 (1991) PMID:2025286
* Jones CH et al. Escherichia coli DegP protease cleaves between paired hydrophobic residues in a natural substrate: the PapA pilin. J Bacteriol 184:5762-71 (2002) PMID:12270835
* Swamy KH et al. Isolation and characterization of protease do from Escherichia coli, a large serine protease containing multiple subunits. Arch Biochem Biophys 224:543-54 (1983) PMID:6347072
* Pallen MJ and Wren BW. The HtrA family of serine proteases. Mol Microbiol 26:209-21 (1997) PMID:9383148
* Krojer T et al. Crystal structure of DegP (HtrA) reveals a new protease-chaperone machine. Nature 416:455-9 (2002) PMID:11919638
